MNXR143029: Beta Methylglucoside exchange

Reaction: Beta Methylglucoside (MNXM10816) [side 1] = Beta Methylglucoside (MNXM10816) [side 2]
Mass and charge balanced. Transport between compartments.
Compounds:
- Beta Methylglucoside (MNXM10816; biggM:mbdg)

The same reaction in each source database:
- BiGG EX_mbdg_e (Beta Methylglucoside exchange): Beta Methylglucoside C7H14O6 [model boundary] = Beta Methylglucoside C7H14O6 [extracellular]
